Pathway figure: Collagen utilization pathway scheme in MAG BB5
Paper: Deciphering a Marine Bone-Degrading Microbiome Reveals a Complex Community Effort. Erik Borchert, et al. mSystems. 2021 Jan-Feb;6(1):e01218-20. PMC7883544, F5
Text mining of the figure suggests these Homo sapiens genes: PHEX, PPIC, PPIE, PPWD1, PPIL2, PPIL1, PPIAL4G, PPIAL4A, PPIAL4C, PPIA, PPIB, PPID, PPIF, CWC27, PPIH, PPIL3, PPIL4, PPIL6, PYCR1, PRODH

Caption: Collagen utilization pathway scheme in MAG BB5. (A) The gene cluster in BB5 spans approximately 21 kb, comprising 15 genes for collagen utilization, each color-coded respective to its functional group: orange for collagen hydrolysis, blue for uptake and transport, green for proline (Pro) utilization, ocher for hydroxyproline (Hyp) utilization, and brown for unknown function. The purple box is indicative of a signal peptide for secretion. (B) Metabolic model for collagen utilization in Colwellia BB5. Arrows and genes are color-coded in the same functional groups as in panel A. Dashed arrows point to a major metabolic pathway. Metabolite abbreviations: P4C (1-pyrroline 4-hydroxy-2-carboxylate), KGSA (alpha-ketoglutarate semialdehyde), KG (alpha-ketoglutarate), P5C (1-pyrroline-5-carboxylate). Enzyme abbreviations: d-aa dHase (d-hydroxyproline dehydrogenase), dAminase (pyrroline-4-hydroxy-2-carboxylate deaminase), di-oxo dHase (KGSA dehydrogenase), P5CR/ornithine dAminase (bifunctional 1-pyrroline-5-carboxylate reductase/ornithine cyclodeaminase), PRODH (proline dehydrogenase), P5CDH (pyrroline-5-carboxylate dehydrogenase).
